Pathway figure: Monolignol pathway metabolite levels in the C. hassleriana seed coat
Paper: Developmental changes in lignin composition are driven by both monolignol supply and laccase specificity. Chunliu Zhuo, et al. Sci Adv. 2022 Mar;8(10):eabm8145. PMC8906750, F1
Candidate Homo sapiens genes, from OCR of the figure and alias matching: COMT, CAD, DAP

Caption: (A) Simplified scheme of pathways to G-, H-, S-, and C-lignins. Lignin synthesis in the Cleome seed coat switches from G-lignin to C-lignin between 12 and 14 DAP. Enzymes are as follows: PAL, l-phenylalanine ammonia-lyase; C4H, cinnamate 4-hydroxylase; C3H, coumarate 3-hydroxylase; 4CL, 4-coumarate: CoA ligase; HCT, hydroxycinnamoyl CoA: shikimate/quinate hydroxycinnamoyl transferase; C3′H, 4-coumaroyl shikimate 3′-hydroxylase; CSE, caffeoyl shikimate esterase; CCoAOMT, caffeoyl CoA 3-O-methyltransferase; COMT, caffeic acid/5-hydroxyconiferaldehyde 3-O-methyltransferase; CCR, cinnamoyl-CoA reductase; CAD, cinnamyl alcohol dehydrogenase; F5H, ferulate/coniferaldehyde 5-hydroxylase. Conversion of phenyalanine to caffeoyl CoA is common to the biosynthesis of both G- and C-lignin. S-lignin is not made as a result of lack of expression of F5H in the seed coat. H-lignin synthesis stops after 12 DAP, resulting in less than 1 μmol/g dry weight (DW) (~0.25% of total lignin). O-methyltransferases that are down-regulated at the onset of C-lignin biosynthesis are shown in red. For a scheme showing all potential routes to G- and C-lignin, see (). (B) Levels of monolignol pathway intermediates, as determined by targeted LC-MS analysis, at 8 (G-lignin produced) and 16 (C-lignin produced) DAP. Approximately 100 mg of seed coats isolated from seeds harvested from one individual Cleome plant was counted as one biological replicate. Data are means ± SE derived from three biological replicates.
